Participants:
- L-5-[2-(methysulfanyl)ethyl]hydantoin [(S)-5-[2-(methylthio)ethyl]hydantoin]: CHEBI:137117; formula C6H10N2O2S, charge 0; SMILES CSCC[C@@H]1NC(=O)NC1=O
- H2O [water]: CHEBI:15377; formula H2O, charge 0; SMILES O
- N-carbamoyl-L-methionine [N-carbamoyl-L-methioninate]: CHEBI:137116; formula C6H11N2O3S, charge -1; SMILES CSCC[C@H](NC(N)=O)C(=O)[O-]
- H(+) [hydron]: CHEBI:15378; formula H, charge 1; SMILES [H+]
Reaction SMILES (left to right): CSCC[C@@H]1NC(=O)NC1=O.[H]O[H]>>CSCC[C@H](NC(N)=O)C(=O)[O-].[H+]
Status: approved, chemically balanced.

Literature: PMID:1732229

These participants make up RHEA:53292: L-5-[2-(methysulfanyl)ethyl]hydantoin + H2O = N-carbamoyl-L-methionine + H(+)
